AKT2
Organism: Homo sapiens

Complexes listed under this subunit:
1. AKT2 x2 [PDB; PDB:3d0e]
2. POSH-AKT2 complex: AKT2, SH3RF1 [CORUM, Compleat; PMID 14504284]
3. TCL1(trimer)-AKT2 complex: AKT2, TCL1A [CORUM, Compleat; PMID 10983986]